Regulon: CRP-Sxy regulon
Species: Escherichia coli K-12 MG1655
Database: RegulonDB 14.5
Description: CRP appears to interact with the Sxy protein to regulate some genes related to DNA uptake (natural competence). The residues Q194 and L196, located in the named Sxy Interacting Region (SIR) and close to the DNA-binding region in CRP, appear to be involved in the CRP-Sxy interaction . The CRP-Sxy complex recognized a DNA-binding site that has an asymmetric organization: it has two distinct half sites, one of which is similar to the canonical CRP DNA-binding site, but the other half site is less conserved . In E. coli and in some other bacteria, the putative regulon CRP-Sxy has been identified through microarray analysis .
Encoded by: sxy, crp
Also called: CRP-Sxy
Active forms: CRP-Sxy
Regulator type: transcription factor
Targets: 1 genes (1 activated, 0 repressed, 0 both)
Sequences: binding site in capitals, flanks in lower case

Regulated transcription units and genes:
- yccR (promoter sxyp, sigma70): sxy, transcriptional coactivator for CRP
    activator, site tcaaccctatTTTCGGAAAGAGCCTCGCAAATtttgtcgttg at -81.5 from the transcription start; weak evidence (a person inferred or reviewed a computer inference of sequence function based on similarity to a consensus sequence.; gene expression analysis). PMID 25491382, 31543875
